Activation of RIPK3 by multiple stimuli
Roles of RIPK3 in necroptosis, cell signaling, and disease. Michael J. Morgan, et al. Exp Mol Med. 2022 Oct;54(10):1695-1704. PMC9636380, F1

RIPK3 can be activated via various receptors when bound by their respective ligands. These are TNF receptor 1 (TNF-R1), CD95, death receptors (DR4/5), Toll-like receptors (TLR3/4), and Z-DNA-binding protein-1 (ZBP1)/DAI. In the first three of these pathways (but not TLR3/4 or ZBP1), RIPK1 is required and binds to RIPK3 through its receptor-interacting protein homotypic interaction motif (RHIM). In the case of ZBP1, RIPK3 is recruited directly via the ZBP1 RHIM domain, while in the case of TLR3/4, RIPK3 is recruited indirectly via the RHIM domain of TRIF. Once activated, RIPK3 autophosphorylates and then phosphorylates and activates MLKL to induce a conformational change and translocation to the membrane, where membrane permeabilization follows. During this process, post-translational modifications positively and negatively regulate the necroptosis pathway. Two E3 ligases, Pellino-1 (PELI1) and carboxy terminus of HSC70-interacting protein (CHIP), may control the basal threshold of necroptosis. Another E3 ubiquitin ligase, TRIM21, is proposed to be a regulator of necroptotic cell death in response to TRAIL. PPM1B suppresses necroptosis by dephosphorylating RIPK3.

Text mining of the figure suggests these Homo sapiens genes: TLR3, TLR4, ZBP1, RIPK1, RIPK3, TRIM21, PPM1B, PELI1, MLKL
Text mining of the figure suggests these Mus musculus genes: Tlr3, Tlr4, Zbp1, Ripk1, Ripk3, Trim21, Ppm1b, Peli1, Mlkl
